# ribose-5-phosphate---ammonia ligase
EC 6.3.4.7
Class: Ligases > Forming carbon-nitrogen bonds > Other carbon-nitrogen ligases
Systematic name: ribose-5-phosphate:ammonia ligase (ADP-forming)
Also called: 5-phosphoribosylamine synthetase; ribose 5-phosphate aminotransferase; ammonia-ribose 5-phosphate aminotransferase

Reaction:
* ATP + ribose 5-phosphate + NH3 = ADP + phosphate + 5-phosphoribosylamine

Reactions in KEGG:
* ATP + D-Ribose 5-phosphate + Ammonia <=> ADP + Orthophosphate + 5-Phosphoribosylamine (R01053)

Substrates:
* ATP; ribose 5-phosphate; NH3

Products:
* ADP; phosphate; 5-phosphoribosylamine

Pathways:
* Purine metabolism (map00230)
* Metabolic pathways (map01100)

History:
* EC 6.3.4.7 created 1972

References:
* Reem GH. Enzymatic synthesis of 5'-phosphoribosylamine from ribose 5-phosphate and ammonia, an alternate first step in purine biosynthesis. J Biol Chem 243:5695-701 (1968) PMID:5699059
